FARSA (phenylalanyl-tRNA synthetase, alpha subunit)
Signalling relations curated in SPIKE. Organism: Homo sapiens.

- Interacts with: HNRNPR (IP) [PMID 16169070]